T-box(Ile) regulon
Clostridium kluyveri DSM 555, RegPrecise 3

Biological process: Amino acid metabolism
Effector: Ile-tRNA
Regulator family: RF00230
Regulog: T-box(Ile) - Clostridiaceae
Regulator type: RNA regulatory element
Size: 2 genes in 2 operons
Method: comparative genomics reconstruction; positions are relative to the first gene's start codon

Regulated operons:
- ilvA. Element: ATAAAACTAAGATGG... at -373 (score 99.1). Genes: ilvA (CKL_0426): Threonine dehydratase (EC 4.3.1.19).
- ileS. Element: TTTAAAAACTTTGAA... at -372 (score 94.3). Genes: ileS (CKL_3752): Isoleucyl-tRNA synthetase (EC 6.1.1.5).
